Reaction: H2O + Phosphatidylcholine <-> Choline phosphate + 1,2-Diacyl-sn-glycerol (SABIO-RK)
Pathways: Biosynthesis of secondary metabolites; Glycerophospholipid metabolism; Glycine, Serine and Threonine metabolism
KEGG Reaction: R01312
MetaNetX Reaction: MNXR147220
MetaCyc Reaction: PHOSPHOLIPASE-C-RXN

Bacillus cereus: phospholipase C (EC 3.1.4.3).
  - Phosphatidylcholine + H2O => Choline phosphate + 1,2-Diacyl-sn-glycerol; rate law Michaelis-Menten; recombinant; pH 7.3, 37 °C; concentration(Phosphatidylcholine) 0.0007 to 0.005 M, Vmax 0.035 ± 0.0025 mol s^-1 g^-1, concentration(Zn2+) 0.0001 M, Km(Phosphatidylcholine) 0.0024 ± 0.0004 M, kcat 1000 s^-1, concentration(unknown compound) 2.5e-09 to 1.5e-08 M
Bacillus cereus: phospholipase C (EC 3.1.4.3), plc (P09598). Source: Altering substrate specificity of phosphatidylcholine-preferring phospholipase C of Bacillus cereus by random mutagenesis of the headgroup binding site (PMID 12578373).
  - H2O + Phosphatidylcholine => Choline phosphate + 1,2-Diacyl-sn-glycerol
  - Phosphatidylcholine + H2O => 1,2-Diacyl-sn-glycerol + Choline phosphate
  - Phosphatidylcholine + H2O => Choline phosphate + 1,2-Diacyl-sn-glycerol
  values for wildtype, pH 7.3, 37.0 °C: kcat/Km(Phosphatidylcholine) 1.13e+05 M^-1 s^-1
  values for mutant E4G, pH 7.3, 37.0 °C: kcat/Km(Phosphatidylcholine) 1.25e+04 M^-1 s^-1
  values for mutant E4K/Y56V, pH 7.3, 37.0 °C: kcat/Km(Phosphatidylcholine) 1200 M^-1 s^-1
  values for mutant Y56L/F66L, pH 7.3, 37.0 °C: kcat/Km(Phosphatidylcholine) 100 M^-1 s^-1
  values for mutant Y56T/F66P, pH 7.3, 37.0 °C: kcat/Km(Phosphatidylcholine) 300 M^-1 s^-1
  values for mutant E4Q/Y56T/F66Y, pH 7.3, 37.0 °C: kcat/Km(Phosphatidylcholine) 7100 M^-1 s^-1
  values for mutant E4P/Y56S/F66N, pH 7.3, 37.0 °C: kcat/Km(Phosphatidylcholine) 300 M^-1 s^-1
  values for mutant E4R/Y56S/F66N, pH 7.3, 37.0 °C: kcat/Km(Phosphatidylcholine) 200 M^-1 s^-1
  values for mutant E4D/Y56D/F66N, pH 7.3, 37.0 °C: kcat/Km(Phosphatidylcholine) 200 M^-1 s^-1
  values for mutant E4G/Y56T/F66N, pH 7.3, 37.0 °C: kcat/Km(Phosphatidylcholine) 900 M^-1 s^-1
  values for mutant E4G/Y56I/F66N, pH 7.3, 37.0 °C: kcat/Km(Phosphatidylcholine) 200 M^-1 s^-1
  values for mutant E4K, pH 7.3, 37.0 °C: kcat/Km(Phosphatidylcholine) 4700 M^-1 s^-1
  values for mutant Y56V, pH 7.3, 37.0 °C: kcat/Km(Phosphatidylcholine) 3.84e+04 M^-1 s^-1
  values for mutant F66Y, pH 7.3, 37.0 °C: kcat/Km(Phosphatidylcholine) 1.261e+05 M^-1 s^-1
  values for mutant Y56T, pH 7.3, 37.0 °C: kcat/Km(Phosphatidylcholine) 5.53e+04 M^-1 s^-1
  values for mutant E4Q, pH 7.3, 37.0 °C: kcat/Km(Phosphatidylcholine) 5.73e+04 M^-1 s^-1
  values for mutant E4Q/F66Y, pH 7.3, 37.0 °C: kcat/Km(Phosphatidylcholine) 7.85e+04 M^-1 s^-1
  values for mutant Y56T/F66Y, pH 7.3, 37.0 °C: kcat/Km(Phosphatidylcholine) 1.96e+04 M^-1 s^-1
  values for mutant E4Q/Y56T, pH 7.3, 37.0 °C: kcat/Km(Phosphatidylcholine) 1.2e+04 M^-1 s^-1